Pathway figure: Coagulopathies after Vaccination against SARS-CoV-2 May Be Derived from a Combined Effect of SARS-CoV-2 Spike Protein and Adenovirus Vector-Triggered Signaling Pathways
Paper: Coagulopathies after Vaccination against SARS-CoV-2 May Be Derived from a Combined Effect of SARS-CoV-2 Spike Protein and Adenovirus Vector-Triggered Signaling Pathways. Ralf Kircheis. Int J Mol Sci. 2021 Oct;22(19):10791. PMC8509779, F1
Candidate Homo sapiens genes, from OCR of the figure and alias matching: ACE2, TNF, STAT3, ICAM1, VCAM1, APC, CD80, CD28, TH

Caption: SARS-CoV-2 spike protein (expressed following vaccination with either mRNA or adenoviral vector) binds to the ACE2 receptor followed by endocytosis. Binding of the adenovirus (including replication defective E1/E3 deletion variants) occurs via binding of the fiber-knob to the CAR (coxsackie and adenovirus receptor), followed by interaction between the arginine-glycine-aspartate (RGD) motif within the viral penton base with the integrins on the cell surface. In addition both, SARS-CoV-2 and adenovirus bind and activate various Toll-like receptors (TLRs), leading to activation of the NFκB signaling pathway, including activation of IKK complexes, release of p50/p65 complexes from the inhibitor complex with IκBa, and translocation of the phosphorylated p50/p65 heterocomplex to the nucleus, where the transcription of proinflammatory genes, including those for cytokines, such as TNFα, IL-1, and IL-6; chemokines, such as MCP-1 and MCP-3; adhesion molecules, such as ICAM-1 and VCAM-1; and complement components and coagulation factors, such as PAI-1, is induced. These processes are triggered in a broad variety of cell types that express the respective receptors, including epithelial cells, macrophages, and endothelial cells. Expression of TNFα and IL-1 and increased integrin expression can result in auto amplifying positive feedback loops, which may extend to other integrated systems such as complement and coagulation. Signaling of IL-6 via JAK/STAT3 pathway is expected to trigger additional amplifying loops. The release of chemokines, such as MCP-1 and IL-8, will attract the migration and accumulation of inflammatory and immune cells to the site. In particular, neutrophils are attracted, releasing DNA chromatin nets, i.e., NETs. While these events are known to accelerate and amplify in the case of massive viral infection by SARS-CoV-2, the localized expression of the spike protein in the case of vaccination was not expected to result in levels inducing a major systemic symptomatic picture. However, in the case of adenoviral vector vaccines, additive and synergistic effects are possible. In addition to additional activation of the NFκB pathway, adenoviruses directly bind and activate platelets, which causes their activation/aggregation. Activation of platelets results in increased release of PF4—a tetramer with high positive surface charge—which can bind to the negatively charged glycosaminoglycan on endothelial cells. VITT-induced antibodies are induced by electrostatic binding of the positively charged PF4 tetramers to the negative surface of the adenoviral vector hexones forming highly immunogenic complexes, which trigger the formation of anti-PF4-directed antibodies. Binding of induced antibodies to the PF4-attached adenoviral surface facilitates uptake of these complexes via an Fc-gammaR-mediated process. Antigen presenting cells (APC) take up antibody-PF4 (adenovirus) complexes via different types of Fc-gamma receptors, resulting in cellular activation and complement activation. Additionally, platelets are able to bind such complexes via their FcgammaR2a receptor, resulting in further activation, release of PF4, aggregation of platelets, and thromboses. The supposed superantigen features of the spike protein may present an additional mechanism for accelerating the induction of anti-PF4 antibodies. Different from antigen-specific activation of single T-cell clones in the case of conventional antigens, with the antigen presented in the MHC-TCR groove, superantigens bind outside this groove to the MHC and/or TCR, resulting in polyclonal activation. Adapted from ref. [].
